A compound

[Properties]
Formula: C6H10NO3SR

[Reactions]
this compound + NADPH + H+ <=> L-2-Aminoadipate 6-semialdehyde + Holo-Lys2 + NADP+ (R04390, EC 1.2.1.95)
L-2-Aminoadipate adenylate + Holo-Lys2 <=> this compound + AMP (R04863, EC 1.2.1.95)

[Pathways]
Lysine biosynthesis (map00300)
Metabolic pathways (map01100)
Biosynthesis of secondary metabolites (map01110)

[Modules]
Lysine biosynthesis, AAA pathway, 2-oxoglutarate => 2-aminoadipate => lysine (M00030)

This compound is alpha-Aminoadipoyl-S-acyl enzyme.
KEGG compound C05535
Also called: Aminoadip.-S

[Comment]
Generic compound in reaction hierarchy

[Cross-references]
PubChem: 7876
ChEBI: 10211 20537
